4,4-dimethyl-5alpha-cholest-8-en-3beta-ol + 2 Fe(II)-[cytochrome b5] + O2 + 2 H(+) = 4alpha-hydroxymethyl-4beta-methyl-5alpha-cholest-8-en-3beta-ol + 2 Fe(III)-[cytochrome b5] + H2O
Rhea reaction RHEA:46816

Left side:
- 4,4-dimethyl-5alpha-cholest-8-en-3beta-ol [4,4-dimethyl-5α-cholest-8-en-3β-ol]: CHEBI:87044; formula C29H50O, charge 0; SMILES CC(C)CCC[C@@H](C)[C@H]1CC[C@H]2C3=C(CC[C@]12C)[C@@]1(C)CC[C@H](O)C(C)(C)[C@@H]1CC3
- O2 [dioxygen]: CHEBI:15379; formula O2, charge 0; SMILES O=O
- 2 x Fe(II)-[cytochrome b5]: GENERIC:10438; reactive part Fe(2+) (CHEBI:29033)
- 2 x H(+) [hydron]: CHEBI:15378; formula H, charge 1; SMILES [H+]
Right side:
- 4alpha-hydroxymethyl-4beta-methyl-5alpha-cholest-8-en-3beta-ol [4α-hydroxymethyl-4β-methyl-5α-8-cholesten-3β-ol]: CHEBI:87045; formula C29H50O2, charge 0; SMILES CC(C)CCC[C@@H](C)[C@H]1CC[C@H]2C3=C(CC[C@]12C)[C@@]1(C)CC[C@H](O)[C@@](C)(CO)[C@@H]1CC3
- H2O [water]: CHEBI:15377; formula H2O, charge 0; SMILES O
- 2 x Fe(III)-[cytochrome b5]: GENERIC:10439; reactive part Fe(3+) (CHEBI:29034)
Reaction SMILES (left to right): [H][C@@]12CC[C@]([H])([C@H](C)CCCC(C)C)[C@@]1(C)CCC1=C2CC[C@@]2([H])C(C)(C)[C@@H](O)CC[C@]12C.[Fe+2].[Fe+2].O=O.[H+].[H+]>>[H][C@@]12CC/C3=C(/CC[C@@]4(C)[C@@]3([H])CC[C@]4([H])[C@H](C)CCCC(C)C)[C@@]1(C)CC[C@H](O)[C@@]2(C)CO.[Fe+3].[Fe+3].[H]O[H]
Status: approved, chemically balanced.
Comment: RHEA:46816 part of RHEA:62776

Literature: PMID:4383278, PMID:7430141, PMID:4234469, PMID:3949790, PMID:7228857, PMID:5791927
